Transcription factor: Tcf3 (transcription factor 3)
Species: Mus musculus
Database: TRRUST v2
Content: regulatory links found by sentence-based text mining and checked by hand

Activated targets (19):
- Acta2 (actin alpha 2, smooth muscle, aorta): PMID 12663487
- Adipoq (adiponectin, C1Q and collagen domain containing): PMID 18669923
- Ccl21a (C-C motif chemokine ligand 21 (serine)): PMID 20022378
- Ccl21b (C-C motif chemokine ligand 21B (leucine)): PMID 20022378
- Ccl21c: PMID 20022378
- Ccnd3 (cyclin D3): PMID 15367695
- Cd19 (CD19 antigen): PMID 20022378
- Cd79a (CD79A antigen (immunoglobulin-associated alpha)): PMID 12446773, 12415115
- Cdkn1a (cyclin dependent kinase inhibitor 1A): PMID 18211587
- Ckm (creatine kinase, muscle): PMID 18211587
- Col2a1 (collagen, type II, alpha 1): PMID 19828133
- Epb42 (erythrocyte membrane protein band 4.2): PMID 16800816
- Foxo1 (forkhead box O1): PMID 21972416
- Id1 (inhibitor of DNA binding 1, HLH protein): PMID 17490644
- Igk (immunoglobulin kappa chain complex): PMID 1714414, 12415115, 22544934, 9671474
- Insm1 (insulinoma-associated 1): PMID 17300785
- Ptcra (pre T cell antigen receptor alpha): PMID 11490000
- Tcra (T cell receptor alpha chain): PMID 12566462
- Tpt1 (tumor protein, translationally-controlled 1): PMID 18941177

Repressed targets (12):
- Cdh1 (cadherin 1): PMID 11309385, 23555842
- Nanog (Nanog homeobox): PMID 16894029, 18483421, 21402155
- Cd5 (CD5 antigen): PMID 15001710
- Lef1 (lymphoid enhancer binding factor 1): PMID 22573616
- Ung (uracil DNA glycosylase): PMID 24747958
- Nr5a2 (nuclear receptor subfamily 5, group A, member 2): PMID 24648413
- Esrrb (estrogen related receptor, beta): PMID 18483421
- Tcl1 (T cell lymphoma breakpoint 1): PMID 18483421
- Aicda (activation-induced cytidine deaminase): PMID 24747958
- Mir302a (microRNA 302a): PMID 24040406
- Neurog1 (neurogenin 1): PMID 24832538
- Myl2 (myosin, light polypeptide 2, regulatory, cardiac, slow): PMID 8394227

Targets, direction not stated (13):
- Atxn3 (ataxin 3): PMID 15233999
- Igll1 (immunoglobulin lambda-like polypeptide 1): PMID 12415115
- Ebf1 (early B cell factor 1): PMID 12477815, 17101802, 18538592
- Ube2i (ubiquitin-conjugating enzyme E2I): PMID 10497239
- Foxp3 (forkhead box P3): PMID 21131965
- Kit (Kit proto-oncogene receptor tyrosine kinase): PMID 12239153
- Notch1 (notch 1): PMID 19605688
- Vcam1 (vascular cell adhesion molecule 1): PMID 23042815
- Cd7 (CD7 antigen): PMID 18355446
- Smarcc1 (SWI/SNF related BAF chromatin remodeling complex subunit C1): PMID 15016815
- Cldn4 (claudin 4): PMID 21325057
- Pax5 (paired box 5): PMID 12477815, 18538592
- Nr0b2 (nuclear receptor subfamily 0, group B, member 2): PMID 14627819
